Category: Paroxysmal atrial fibrillation
Organism: Homo sapiens
Source: DisGeNet, disease

Members (29):
ACE, AOPEP, CAV1, CAV2, CYP2C19, DES, EDN1, HAND2, HCN4, HTR4, KCNA5, KCND3, KCNE2, KCNN3, NEBL, NKX2-5, NOS3, NPPB, PPFIA4, PRRX1, SCN10A, SCN5A, SELE, SH3PXD2A, SOX5, SYNE2, VWF, WNT8A, ZFHX3